Curated chemical-gene interactions, Comparative Toxicogenomics Database
Organism: Homo sapiens

The compound results in decreased activity of protein:
- DHFR (PMID 22954684)

Interactions in context:
- NADK protein results in increased phosphorylation of the compound (PMID 22954684)

Compound: benzamide adenine nucleotide (MeSH C100366)
